Regulon: BgaR regulon
Species: Clavibacter michiganensis subsp. michiganensis NCPPB 382
Database: RegPrecise 3
Biological process: Galactosides utilization
Effector: Beta-galactosides
Regulator family: LacI
Regulator locus tag: CMM_2696
Regulog: BgaR - Micrococcineae
Regulator type: Transcription factor
Regulation mode: repressor
Size: 5 genes in 2 operons
Method: comparative genomics reconstruction; positions are relative to the first gene's start codon

Regulated operons:
Operon bgaR
  Site: GGGTGTTTGCGCAAACATCT at -2 (score 6.5)
  bgaR (CMM_2696): Putative transcriptional regulator for beta-galactosides utilization, LacI family
Operon bgaY-bgaZ-bgaX-bgaB
  Site: AGATGTTTGCGCAAACACCC at -94 (score 6.5)
  bgaY (CMM_2697): Putative beta-galactoside ABC transport system, permease component 2
  bgaZ (CMM_2698): Putative beta-galactoside ABC transport system, permease component 1
  bgaX (CMM_2699): Putative beta-galactoside ABC transport system, periplasmic component
  bgaB (CMM_2700): Beta-galactosidase (EC 3.2.1.23)
